Pathway figure: The ESCRT-dependent exosome biogenesis starts with ubiquitinylated proteins that interact with the ESCRT-0 complex, comprising Vps27 (TSG101) and STAM
Paper: From CAR-T Cells to Exosome-Based Immunotherapy: Exploring the Frontiers of Cell-Free Targeted Cancer Therapeutics. Alexandru Tîrziu, et al. Cells. 2026 Jan;15(1). PMC12785333, F3
Candidate Homo sapiens genes, from OCR of the figure and alias matching: CD9, CD63, CD81

Caption: (A) The ESCRT-dependent exosome biogenesis starts with ubiquitinylated proteins that interact with the ESCRT-0 complex, comprising Vps27 (TSG101) and STAM. The ESCRT-0 complex is anchored to the endosomal membrane via the FYVE domains interacting with phosphatidyl-inositol-3-phosphate (PI3P). ESCRT-0 complex favors the interaction with the heterotetrameric ESCRT-I complex, which tethers the ESCRT-II complex. The ESCRT-II complex comprises the Vps36 protein that interacts with the ESCRT-I complex, and two Vps25 proteins. Vps25 binds the Vps20 protein of the ESCRT-III complex, serving as a primer for Snf7 polymerization. Upon its polymerization in a folded helix, the membrane presents a negative curvature that accentuates, leading to membrane budding and intraluminal vesicle formation. After vesicle release, Snf7 depolymerization occurs in the presence of Vps4, an AAA ATPase that generates the energy required for Snf7 depolymerization. Created in BioRender. Tirziu, A. (2025), https://BioRender.com/sylgtyo (accessed on 29 December 2025). (B) The syndecan–syntenin–ALIX pathway for exosomal biogenesis starts by the interaction of the intracytoplasmatic domains of syndecans with syntenin via the PDZ domains. Syntenin tethers ALIX, which interacts with TSG101, or with the CHMP4B protein of the ESCRT-III complex, leading to Snf7 polymerization and membrane budding. Created in BioRender. Tirziu, A. (2025), https://BioRender.com/1e4x1fz (accessed on 29 December 2025). (C) The ceramide pathway involves the hydrolysis of endosomal membrane sphingomyelin to ceramide by the acidic sphingomyelinase. The cone-shaped ceramide induces a negative membrane curvature, leading to membrane budding and ILV formation. The PLD2 pathway involves the action of phospholipase D2 activated by the Arf6 GTP-ase, which converts the endosomal phosphatidylcholine to phosphatidic acid, generating a negative membrane curvature. Created in BioRender. Tirziu, A. (2025), https://BioRender.com/vhxopci (accessed on 29 December 2025). (D) The tetraspanin pathway involves the transmembrane, cone-shaped proteins CD9, CD63, CD81 that generate a negative membrane curvature. Created in BioRender. Tirziu, A. (2025), https://BioRender.com/isbe9s1 (accessed on 29 December 2025)
